methylmercury-S-glutatione (cpd33692) in ModelSEED biochemistry

formula C11H18HgN3O6S, charge -1, mass 520.93; SMILES [CH3][Hg][S]C[C@H](NC(=O)CC[C@H]([NH3+])C(=O)[O-])C(=O)NCC(=O)[O-]; InChIKey GHPLIWIVVQUFQJ-USPAICOZSA-M

MetaCyc CPD-21194

Formed in:
- GSH + Methylmercury <=> H+ + methylmercury-S-glutatione (rxn43988)
Consumed in:
- H2O + methylmercury-S-glutatione <=> L-Glutamate + S-(methylmercury)-L-cysteinylglycine (rxn48249)